PPP1CA (Homo sapiens): relations recorded in HumanCyc
These relations were computed from reaction records, so a cited paper may support only one of the underlying steps.

PPP1CA catalyses a step that precedes the step catalysed by GALNT1 [PMID 7592619, 8690719]; GALNT10; GALNT11; GALNT12; GALNT13; GALNT14; GALNT15; GALNT16; GALNT17; GALNT18; GALNT2; GALNT3; GALNT4; GALNT5; GALNT6; GALNT7; GALNT8; GALNT9; GALNTL6; OGT [PMID 2137449]; SELENOO [PMID 30270044].